Organism: Homo sapiens

Regulation collected from pathway and interaction resources:
1. FOXP3 (Forkhead box protein P3) regulates transcription of [this gene product] [HTRIdb; PMID 20554955]
2. MYC (Myc proto-oncogene protein) induces transcription of [this gene product] [DoRothEA-A, ENCODE-proximal, HOCOMOCO, HTRI, HTRIdb, JASPAR, RegNetwork, TRED, DoRothEA confidence A; PMID 12695333]
3. Transcription factors without a cited paper, each induces transcription of [this gene product]: NFE2L2 [KEGG, KEGG-MEDICUS]
4. Binding partners, no direction known: EXOSC4 [HPRD, SPIKE; PMID 15231747, 16189514]; HEBP1 [KEGG]

Intercellular roles and location: ecm, extracellular, intracellular, plasma membrane

Target: AKR1A1
Identifier: P14550
Protein name: Aldo-keto reductase family 1 member A1